Curated chemical-gene interactions, Comparative Toxicogenomics Database
Organism: Danio rerio

The compound results in increased expression of mRNA:
- atf4a, atf6, atg4b, ddit3, eif2ak3, ern1, esr1, hspa5, vtg1, vtg2, vtg3, vtg4, vtg5, vtg6, vtg7, xbp1 (PMID 37586115)

The compound results in increased expression of protein:
- ddit3, vtg1 (PMID 37586115)

Interactions in context:
- 4-phenylbutyric acid inhibits the reaction [the compound results in increased expression of ATF4A mRNA] (PMID 37586115)
- Fulvestrant inhibits the reaction [the compound results in increased expression of ATF4A mRNA] (PMID 37586115)
- 4-phenylbutyric acid inhibits the reaction [the compound results in increased expression of ATF6 mRNA] (PMID 37586115)
- Fulvestrant inhibits the reaction [the compound results in increased expression of ATF6 mRNA] (PMID 37586115)
- 4-phenylbutyric acid inhibits the reaction [the compound results in increased expression of DDIT3 mRNA] (PMID 37586115)
- Fulvestrant inhibits the reaction [the compound results in increased expression of DDIT3 mRNA] (PMID 37586115)
- 4-phenylbutyric acid inhibits the reaction [the compound results in increased expression of EIF2AK3 mRNA] (PMID 37586115)
- Fulvestrant inhibits the reaction [the compound results in increased expression of EIF2AK3 mRNA] (PMID 37586115)
- 4-phenylbutyric acid inhibits the reaction [the compound results in increased expression of ERN1 mRNA] (PMID 37586115)
- Fulvestrant inhibits the reaction [the compound results in increased expression of ERN1 mRNA] (PMID 37586115)
- 4-phenylbutyric acid inhibits the reaction [the compound results in increased expression of XBP1 mRNA] (PMID 37586115)
- Fulvestrant inhibits the reaction [the compound results in increased expression of XBP1 mRNA] (PMID 37586115)

Effects on cell and tissue processes:
- the compound results in increased cell death, in Oocytes, Cells, Cultured (PMID 37586115)
- Fulvestrant inhibits the reaction [the compound results in increased cell death], in Oocytes, Cells, Cultured (PMID 37586115)
- the compound affects cellular calcium ion homeostasis, in Oocytes, Cells, Cultured (PMID 37586115)
- [the compound affects cellular calcium ion homeostasis] which results in increased abundance of Calcium, in Oocytes, Cells, Cultured (PMID 37586115)
- Fulvestrant inhibits the reaction [[the compound affects cellular calcium ion homeostasis] which results in increased abundance of Calcium], in Oocytes, Cells, Cultured (PMID 37586115)
- the compound results in decreased cellular metabolic process, in Oocytes, Cells, Cultured (PMID 37586115)
- the compound results in increased collagen fibril organization, in Liver (PMID 37586115)
- the compound results in increased endoplasmic reticulum disassembly, in Oocytes, Endoplasmic Reticulum (PMID 37586115)
- [the compound results in increased endoplasmic reticulum disassembly] which results in decreased rough endoplasmic reticulum, in Oocytes, Endoplasmic Reticulum (PMID 37586115)
- the compound results in increased necrotic cell death, in Hepatocytes (PMID 37586115)
- the compound results in decreased oocyte maturation, in Oocytes, Cells, Cultured (PMID 37586115)
- Fulvestrant inhibits the reaction [the compound results in decreased oocyte maturation], in Oocytes, Cells, Cultured (PMID 37586115)
- the compound results in increased ovarian follicle atresia, in Ovarian Follicle (PMID 37586115)
- the compound affects ovarian follicle development, in Ovarian Follicle (PMID 37586115)

Compound: bavachin (MeSH C459212)
